Reactions and enzymes of one metabolic pathway
- beta-glucosidase (EC 3.2.1.21) [Homo sapiens GBA3; Escherichia coli K-12 bglX; Arabidopsis thaliana BGLU1, BGLU2, BGLU3, BGLU4, BGLU5, BGLU6, BGLU7, BGLU8, BGLU9, BGLU10, BGLU11, BGLU12]; glycosylceramidase (EC 3.2.1.62) [Homo sapiens LCT]: quercetin 4'-O-beta-D-glucopyranoside + H2O = quercetin + beta-D-glucose
   note: natural substrates
   ids: MetaCyc RXN-13785; SABIO-RK 12343,12360; BRENDA BS140026
-  (EC 3.2.1): quercetin 3,4'-O-diglucoside + H2O = quercetin 4'-O-beta-D-glucoside + D-glucopyranose + H+
   note: natural substrates
   ids: MetaCyc RXN-13784
Gene names in square brackets are Swiss-Prot proteins with that EC number.

Pathway: quercetin glucoside degradation (Allium) (MetaCyc pathway; reactions matched in BKMS-react)